Pathway figure: CYP3A5′s Dual Role in the Regulation of Hypertension
Paper: Antisense oligonucleotide development for the selective modulation of CYP3A5 in renal disease. Kevin A. Lidberg, et al. Sci Rep. 2021;11:4722. PMC7907328, F6

Caption: Schematic Diagram of CYP3A5′s Dual Role in the Regulation of Hypertension. Environmental factors (e.g., diet, chemical exposure, and stress) and homeostatic signaling mechanisms (i.e., Renin–Angiotensin–Aldosterone System (RAAS)) can alter renal and adrenal gland function to promote hypertension in humans. There is increasing evidence that renal CYP3A5 activity plays a dual role in modulating vitamin D- and glucocorticoid-hormone signaling cascades that drive HBP pathology. First, CYP3A5 activity can convert stress-related glucocorticoids (corticosterone and cortisol) to mineralocorticoids via 6β-hydroxylation, which enhances MR signaling and triggers sodium retention (via several transporter related mechanisms) and increased ROS production. This activity also silences glucocorticoid signaling (via ACTH and NFkB) and increases inflammation. Second, CYP3A5 can hijack endogenous vitamin D hormone signaling cascades by shunting 25-hydroxyvitamin D3 metabolism from CYP27B1 (1α-hydroxylase) towards a 4β-hydroxylation pathway that limits 1,25-dihydroxyvitamin D3signaling via the VDR, reducing renin production that suppresses systemic RAAS activity. Thus, CYP3A5 appears to play a pathological endogenous role in many human polymorphs by regulating positive feedback loops that drives the accumulation of stress hormones and sodium in the renal proximal tubule cells. Sodium cationic-stabilization of G4-like elements in CYP3A5 intron 3 may exacerbate this hypertensive signaling arc in CYP3A5 *1/*3 and *3/*3 polymorphs, who may conditionally express the gene. This salt-sensitive positive feedback loop may mask any adaptive effects of the 6986A/G polymorphism (rs776746) by promoting stress- and dietary-sensitive expression of CYP3A5, complicating any GWAS studies focused on the *1/*3 or *3/*3 genotypes.
